Organism: Burkholderia mallei (strain NCTC 10229)

Member: 8-amino-7-oxononanoate synthase, gene bioF (BMA10229_A2015), UniProt A2S7R1, EC 2.3.1.47
  6-carboxyhexanoyl-[ACP] + L-alanine + H(+) = (8S)-8-amino-7-oxononanoate + holo-[ACP] + CO2 [RHEA:42288]
  Cofactors: pyridoxal 5'-phosphate
  Function: Catalyzes the decarboxylative condensation of pimeloyl-[acyl-carrier protein] and L-alanine to produce 8-amino-7-oxononanoate (AON), [acyl-carrier protein], and carbon dioxide.
  Evidence for the pathway: by sequence model

Sub-pathway: biotin from 7,8-diaminononanoate
Step 1 of 2: ATP-dependent dethiobiotin synthetase BioD, gene bioD (BMA10229_A2016), UniProt A2S7R2, EC 6.3.3.3
  (7R,8S)-7,8-diammoniononanoate + CO2 + ATP = (4R,5S)-dethiobiotin + ADP + phosphate + 3 H(+) [RHEA:15805]
  Cofactors: Mg(2+)
  Location: Cytoplasm
  Evidence for the pathway: by sequence model
Step 2 of 2: Biotin synthase, gene bioB (BMA10229_A2017), UniProt A2S7R3, EC 2.8.1.6
  (4R,5S)-dethiobiotin + (sulfur carrier)-SH + 2 reduced [2Fe-2S]-[ferredoxin] + 2 S-adenosyl-L-methionine = (sulfur carrier)-H + biotin + 2 5'-deoxyadenosine + 2 L-methionine + 2 oxidized [2Fe-2S]-[ferredoxin] [RHEA:22060]
  Cofactors: [4Fe-4S] cluster, [2Fe-2S] cluster
  Function: Catalyzes the conversion of dethiobiotin (DTB) to biotin by the insertion of a sulfur atom into dethiobiotin via a radical-based mechanism.
  Evidence for the pathway: by sequence model

Pathway: biotin biosynthesis (cofactor biosynthesis) in Burkholderia mallei (strain NCTC 10229).
